Ubiquitin E3 ligase (BMI1, SPOP, CUL3)
Homo sapiens, CORUM

Ubiquitin E3 ligases covalently attach ubiquitin to a lysine residue on a target protein. Polyubiquitination marks proteins for degradation by the proteasome. X inactivation involves the stable silencing of one of the two X chromosomes in XX female mammals. Initiation of this process occurs during early development and involves Xist (X-inactive-specific transcript) RNA coating and the recruitment of Polycomb repressive complex (PRC) 2 and PRC1 proteins. This recruitment results in an inactive state that is initially labile but is further locked in by epigenetic marks such as DNA methylation, histone hypoacetylation, and MACROH2A deposition. The ubiquitin E3 ligase consisting of SPOP and CULLIN3 is able to ubiquitinate the Polycomb group protein BMI1 and the variant histone H2AFY.

Functions: nucleus; ubiquitin-dependent protein catabolic process; dosage compensation by inactivation of X chromosome; protein ubiquitination
Purification: coimmunoprecipitation
Reference: PMID 15897469

Subunits (3):
- BMI1 (BMI1 proto-oncogene, polycomb ring finger): Polycomb complex protein BMI-1
- CUL3 (cullin 3): Cullin-3
- SPOP (speckle type BTB/POZ protein): Speckle-type POZ protein
